ywnF
Bacillus subtilis 168, DBTBS 4.1

Genes
Genes Synonyms Direction Genome position Function COG ID
ywnF
- 3761987..3762421

 

Operon evidence: Genome analysis; upstream and downstream genes are on the opposite strand
Reference: Presecan E, et al. (1997), Genbank Y08559

Promoters

No Data

Terminator

Terminator sequence Absolute position Position from stop codon Free energy [kcal/mol] Downstream of
GATCTGCACCCGGATTGTTGAGATTTTCCAGACGATCCGGGTGTGTTTTTTTGCATGCAG
     >>>>>>>>>>>>>>>>>>   <<<<<<<<<<<<<<<<<<
3761939..3761977
10..48
-28.4
ywnF
